# NCSTN
Organism: Homo sapiens

Complexes listed under this subunit:
APH1A-PSEN2-NCSTN complex: PSEN2, NCSTN, APH1A [CORUM, Compleat; PMID 12297508]
Gamma-secretase complex (APH1B, PSEN2, PSENEN, NCSTN): PSEN2 x2, APH1B, NCSTN, PSENEN [CORUM, Compleat, ComplexPortal, KEGG-MEDICUS; PMID 10206645, 26280335, 15274632, 14755292, 15286082]
Gamma-secretase complex (APH1A, PSEN2, PSENEN, NCSTN): PSEN2 x2, NCSTN, APH1A, PSENEN [CORUM, Compleat, ComplexPortal, KEGG-MEDICUS, PDB; PMID 10206645, 26280335, 15274632, 14755292, 15286082; PDB:7y5x, PDB:7y5z]